Warburg Effect
Source: PathBank, through Pathway Commons. Organism: Homo sapiens.
Genes (47): ACO1, ACO2, ALDOA, ALDOB, CS, DHTKD1, DLAT, DLD, DLST, ENO1, FH, G6PD, GAPDH, GLS2, GLUD1, GPI, HK2, IDH1, IDH3A, IDH3B, IDH3G, LDHA, MDH1, MPC1, PANK1, PC, PDHA1, PDHB, PFKL, PGAM2, PGD, PGK1, PGLS, PKLR, RPIA, SDHA, SDHB, SDHC, SDHD, SLC16A1, SLC1A5, SLC2A2, SLC2A4, SUCLG1, SUCLG2, TALDO1, TKT
Small molecules (47): (S)-lactic acid; (S)-malic acid; 2-oxoglutaric acid; 2-phospho-D-glyceric acid; 3-phosphoglyceric acid; 6-O-phosphono-D-glucono-1,5-lactone; 6-phospho-D-gluconic acid; ADP; ATP; Coenzyme A; D-erythrose 4-phosphate; D-glucopyranose; D-glucopyranose 6-phosphate; D-ribofuranose 5-phosphate; D-ribulose 5-phosphate; D-xylulose 5-phosphate; FAD; FADH2; Glyceric acid 1,3-biphosphate; L-glutamic acid; L-glutamine; NAD(+); NADH; QH2; acetyl-CoA; ammonia; beta-D-glucose 6-phosphate; citric acid; coenzyme Q10; dihydrogen; dihydroxyacetone phosphate; fumaric acid; glyceraldehyde 3-phosphate; hydrogencarbonate; hydron; isocitric acid; keto-D-fructose 1,6-bisphosphate; keto-D-fructose 6-phosphate; oxaloacetic acid; phosphate(3-); phosphoenolpyruvic acid; phosphoric acid; pyruvic acid; sedoheptulose 7-phosphate; succinic acid; succinyl-CoA; water
These relations were computed from reaction records, so a cited paper may support only one of the underlying steps.

Binary relations derived from the pathway's reactions:
ACO1 catalyses a step that precedes the step catalysed by IDH1 [PMID 1946430, 2172968, 8041788, 8087205, 9866202, 10419470 and 8 more]; IDH3A, IDH3B, IDH3G.
ACO2 catalyses a step that precedes the step catalysed by ACO1; IDH1 [PMID 8087205, 9630632, 9866202, 15173171, 16489927]; IDH3A, IDH3B, IDH3G [PMID 1052766, 1946331, 4336621, 10419470, 10601238, 14555658 and 8 more].
ALDOA catalyses a step that precedes the step catalysed by ALDOB [PMID 2469152, 2649152]; GAPDH [PMID 183598, 2649152, 2793178, 3170585, 3355497, 6696436 and 5 more]; TALDO1 [PMID 2649152, 3355497, 6696436, 7717389, 8300619, 10869557 and 6 more]; TKT [PMID 3355497, 6696436, 7717389, 9357955].
ALDOB catalyses a step that precedes the step catalysed by ALDOA [PMID 2649152]; GAPDH [PMID 183598, 2469152, 2793178, 3170585, 3355497, 6696436 and 7 more]; TALDO1 [PMID 2469152, 3355497, 6696436, 6765112, 7717389, 8300619 and 8 more]; TKT [PMID 3355497, 6696436, 6765112, 7717389, 9357955, 12626877].
CS catalyses a step that precedes the step catalysed by ACO1 [PMID 106132, 1946430]; ACO2 [PMID 106132, 1052766, 1946331, 6824331, 9630632, 9792662 and 10 more]; DHTKD1 [PMID 2188967, 6824331, 9727038, 9792662, 9809442, 11752427 and 4 more]; DLAT [PMID 3174635, 6824331, 9045657, 9792662, 9809442, 16049940 and 3 more]; DLD [PMID 106132, 1429740, 1542694, 2188967, 2914958, 3174635 and 24 more]; DLST [PMID 106132, 1542694, 2188967, 6824331, 8076640, 9727038 and 12 more]; PDHA1, PDHB [PMID 3174635, 6824331, 9045657, 9792662, 9809442, 9933076 and 7 more]; SUCLG1, SUCLG2 [PMID 9765291, 9933076, 13783048, 16006620].
DHTKD1 catalyses a step that precedes the step catalysed by SUCLG1, SUCLG2.
DLAT catalyses a step that precedes the step catalysed by CS [PMID 3174635, 6824331, 9045657, 9792662, 9809442, 16049940 and 3 more].
DLD catalyses a step that precedes the step catalysed by CS [PMID 3174635, 6824331, 9045657, 9792662, 9809442, 9933076 and 7 more]; SUCLG1 [PMID 1542694, 8076640, 9765290, 9765291, 10727444, 11477096 and 8 more]; SUCLG2 [PMID 1542694, 8076640, 9765290, 9765291, 10727444, 11477096 and 7 more].
DLST catalyses a step that precedes the step catalysed by SUCLG1 [PMID 1542694, 8076640, 9765290, 9765291, 10727444, 11477096 and 8 more]; SUCLG2 [PMID 1542694, 8076640, 9765290, 9765291, 10727444, 11477096 and 7 more].
ENO1 catalyses a step that precedes the step catalysed by PGAM2 [PMID 1369209, 2543188]; PKLR [PMID 1369209, 1896471, 2040271, 2462567, 3126495, 3208766 and 9 more].
FH catalyses a step that precedes the step catalysed by MDH1 [PMID 409634, 6625603, 9933076, 15565635]; SDHA, SDHB, SDHC, SDHD [PMID 6945861, 16774737, 17111171, 17111172].
G6PD catalyses a step that precedes the step catalysed by GPI [PMID 2241164, 8530082, 19064002]; PGLS [PMID 3932573, 4382012, 5666113, 8119488, 10518023, 10745013 and 2 more].
GAPDH catalyses a step that precedes the step catalysed by ALDOA [PMID 2649152, 3170585]; ALDOB [PMID 2469152, 3170585, 6765112, 10714828, 12626877]; LDHA, MDH1; TALDO1 [PMID 3170585, 10714828, 11283793]; TKT [PMID 10714828].
GLS2 catalyses a step that precedes the step catalysed by GLUD1 [PMID 429360, 3214421, 10620514, 11015561, 11903050, 12054821].
GLUD1 catalyses a step that precedes the step catalysed by DHTKD1, DLD, DLST.
GPI catalyses a step that precedes the step catalysed by G6PD [PMID 2241164, 4382012, 5666113, 7989588, 8530082, 10745013 and 5 more]; PFKL [PMID 819039, 2241164, 8530082, 19064002, 22923583]; TALDO1, TKT [PMID 2241164, 8530082, 19064002].
HK2 catalyses a step that precedes the step catalysed by G6PD [PMID 1871135, 2177945, 4382012, 5666113, 7150652, 8119488 and 11 more]; GPI [PMID 2241164, 8530082, 19064002].
Each of IDH3A, IDH3B, IDH3G catalyses a step that precedes the step catalysed by DHTKD1; DLD, DLST [PMID 1542694, 4336621, 10601238, 11477096, 14555658, 16737955 and 8 more].
LDHA catalyses a step that precedes the step catalysed by GAPDH, MDH1, MPC1; PC [PMID 6548474, 9927705, 15987839]; PKLR [PMID 1296212, 2440048, 3003500, 4762917, 4797019, 4822504 and 6 more]; SLC16A1 [PMID 1996957, 2440048, 3435492, 11276087, 11377399, 15917240 and 3 more].
MDH1 catalyses a step that precedes the step catalysed by CS, GAPDH, LDHA; FH [PMID 9933076, 15565635].
MPC1 catalyses a step that precedes the step catalysed by DLAT, DLD, PDHA1, PDHB [PMID 4822737, 11945601, 12651851, 21908116, 22628558, 25748677 and 5 more]; PC [PMID 4822737, 4826475, 9585002, 9597748, 10229653, 11945601 and 14 more].
PANK1 catalyses a step that precedes the step catalysed by GAPDH.
PC catalyses a step that precedes the step catalysed by CS [PMID 106132, 4826475, 6548474, 6824331, 9585002, 9597748 and 13 more]; MDH1, PKLR.
Each of PDHA1, PDHB catalyses a step that precedes the step catalysed by CS [PMID 3174635, 6824331, 9045657, 9792662, 9809442, 9933076 and 7 more].
PFKL catalyses a step that precedes the step catalysed by ALDOA [PMID 2649152, 2960695, 3355497, 6444721, 6451249, 6696436 and 4 more]; ALDOB [PMID 340460, 2115809, 2469152, 2923620, 2960695, 2996495 and 20 more]; PKLR [PMID 1735445, 1988962, 2355017, 6361812, 7892212].
PGAM2 catalyses a step that precedes the step catalysed by ENO1 [PMID 1369209, 2462567, 2543188, 2846554, 3208766, 3529090 and 6 more]; PANK1; PGK1 [PMID 2543188, 18463139].
PGD catalyses a step that precedes the step catalysed by RPIA [PMID 3858849, 3932573, 3994686, 4382012, 8978909, 9920387 and 2 more].
PGK1 catalyses a step that precedes the step catalysed by GAPDH [PMID 3170585, 10714828, 18463139].
PGLS catalyses a step that precedes the step catalysed by MDH1; PGD [PMID 3858849, 3932573, 3994686, 4382012, 8978909, 9920387 and 2 more].
PKLR catalyses a step that precedes the step catalysed by ENO1, MPC1, PC; LDHA [PMID 1896471, 1996957, 2040271, 2440048, 3126495, 3435492 and 12 more]; PFKL [PMID 1735445, 1988962, 2355017, 6361812, 7892212].
RPIA catalyses a step that precedes the step catalysed by TKT [PMID 8419340, 14988808].
Each of SDHA, SDHB, SDHC, SDHD catalyses a step that precedes the step catalysed by FH [PMID 6945861, 8200987, 8682198, 14249115, 14946179, 15652751 and 15 more]; SUCLG1, SUCLG2 [PMID 6945861, 9765291].
SLC2A2 catalyses a step that precedes the step catalysed by HK2 [PMID 1634504, 1695905, 1701966, 1756912, 1871135, 1918382 and 57 more].
SLC2A4 catalyses a step that precedes the step catalysed by HK2 [PMID 1701966, 1756912, 1871135, 1918382, 2182619, 2656669 and 54 more]; SLC2A2.
SUCLG1 catalyses a step that precedes the step catalysed by DHTKD1 [PMID 2188967, 9727038, 9765290, 9765291, 10727444, 11752427 and 6 more]; DLAT [PMID 3174635, 9045657, 9765290, 9765291, 10727444, 13181903 and 5 more]; DLD [PMID 1429740, 1542694, 2188967, 2914958, 3174635, 7918575 and 23 more]; DLST [PMID 1542694, 2188967, 8076640, 9727038, 9765290, 9765291 and 13 more]; PDHA1, PDHB [PMID 3174635, 9045657, 9765290, 9765291, 10727444, 12372595 and 8 more]; SDHA, SDHB, SDHC, SDHD [PMID 6945861, 8682198, 9765290, 9765291, 10727444, 13181903 and 17 more].
SUCLG2 catalyses a step that precedes the step catalysed by DHTKD1 [PMID 2188967, 9727038, 9765290, 9765291, 10727444, 11752427 and 5 more]; DLAT [PMID 3174635, 9045657, 9765290, 9765291, 10727444, 13181903 and 4 more]; DLD [PMID 1429740, 1542694, 2188967, 2914958, 3174635, 7918575 and 22 more]; DLST [PMID 1542694, 2188967, 8076640, 9727038, 9765290, 9765291 and 12 more]; PDHA1, PDHB [PMID 3174635, 9045657, 9765290, 9765291, 10727444, 12372595 and 7 more]; SDHA, SDHB, SDHC, SDHD [PMID 6945861, 8682198, 9765290, 9765291, 10727444, 13181903 and 16 more].
TALDO1 catalyses a step that precedes the step catalysed by ALDOA; ALDOB [PMID 6765112, 12626877]; GAPDH [PMID 10714828]; GPI [PMID 819039, 2241164, 7989588, 8300619, 8530082, 10869557 and 4 more]; PFKL [PMID 2960695, 6444721, 6451249, 7825568, 8117307, 8300619 and 3 more]; TKT [PMID 8300619, 8419340, 9357955, 10869557, 11283793].
TKT catalyses a step that precedes the step catalysed by ALDOA [PMID 2649152, 8419340]; ALDOB [PMID 2469152, 6765112, 8419340, 12626877]; GAPDH [PMID 183598, 2793178, 3170585, 7144574, 8419340, 9357955 and 3 more]; GPI [PMID 819039, 2241164, 7989588, 8419340, 8530082, 9357955 and 3 more]; PFKL [PMID 2960695, 6444721, 6451249, 7825568, 8117307, 8419340 and 2 more]; RPIA [PMID 9357955, 14988808]; TALDO1 [PMID 8300619, 8419340, 9357955, 10869557, 11283793, 15877206 and 4 more].
Each of Glyceric acid 1,3-biphosphate, phosphoric acid is consumed under control of GAPDH.
Each of QH2, FADH2 is consumed under control of SDHA, SDHB, SDHC, SDHD.
Coenzyme A is consumed under control of DHTKD1, DLAT, DLD, DLST, PDHA1, PDHB, SUCLG1, SUCLG2.
acetyl-CoA is consumed under control of CS.
water is consumed under control of GLS2, GLUD1.
hydron is consumed under control of LDHA, MDH1.
succinyl-CoA is consumed under control of SUCLG1, SUCLG2.
ATP is consumed under control of PC, PFKL, PKLR.
sedoheptulose 7-phosphate is consumed under control of TALDO1 [PMID 8300619, 10869557, 11283793, 15877206, 18331807, 18987987 and 2 more]; TKT [PMID 9357955].
succinic acid is consumed under control of SDHA, SDHB, SDHC, SDHD, SUCLG1, SUCLG2.
NAD(+) is consumed under control of GAPDH, GLUD1, LDHA, MDH1.
keto-D-fructose 6-phosphate is consumed under control of GPI, PFKL, TALDO1.
L-glutamic acid is consumed under control of GLUD1.
dihydroxyacetone phosphate is consumed under control of ALDOA, ALDOB.
FAD is consumed under control of SDHA, SDHB, SDHC, SDHD [PMID 6945861].
D-xylulose 5-phosphate is consumed under control of TKT.
ADP is consumed under control of PKLR.
keto-D-fructose 1,6-bisphosphate is consumed under control of ALDOA; ALDOB [PMID 6765112, 12626877].
NADH is consumed under control of GAPDH, LDHA, MDH1.
6-O-phosphono-D-glucono-1,5-lactone is consumed under control of G6PD; PGLS [PMID 3932573, 10518023].
3-phosphoglyceric acid is consumed under control of PANK1, PGAM2, PGK1.
glyceraldehyde 3-phosphate is consumed under control of ALDOA, ALDOB, GAPDH, TALDO1, TKT.
D-ribulose 5-phosphate is consumed under control of RPIA.
hydrogencarbonate is consumed under control of PC [PMID 4826475, 6548474, 9585002, 9597748, 10229653, 12437512 and 4 more].
beta-D-glucose 6-phosphate is consumed under control of G6PD, GPI.
2-phospho-D-glyceric acid is consumed under control of ENO1, PGAM2.
fumaric acid is consumed under control of FH, SDHA, SDHB, SDHC, SDHD.
L-glutamine is consumed under control of GLS2.
oxaloacetic acid is consumed under control of CS, MDH1.
citric acid is consumed under control of ACO1 [PMID 1946430, 8041788, 16407072, 25550467]; ACO2.
(S)-malic acid is consumed under control of FH, MDH1.
isocitric acid is consumed under control of IDH1, IDH3A, IDH3B, IDH3G.
2-oxoglutaric acid is consumed under control of DHTKD1, DLD, DLST.
pyruvic acid is consumed under control of DLAT, DLD, LDHA, PC, PDHA1, PDHB, PKLR.
D-glucopyranose is consumed under control of HK2 [PMID 2177945, 21177945].
D-glucopyranose 6-phosphate is consumed under control of GPI.
(S)-lactic acid is consumed under control of LDHA.
phosphoenolpyruvic acid is consumed under control of ENO1, PKLR.
coenzyme Q10 is consumed under control of SDHA, SDHB, SDHC, SDHD [PMID 8682198, 14249115, 14946179, 15652751, 15987702, 16143825 and 7 more].
D-erythrose 4-phosphate is consumed under control of TALDO1.
6-phospho-D-gluconic acid is consumed under control of PGD.
D-ribofuranose 5-phosphate is consumed under control of RPIA, TKT.
Glyceric acid 1,3-biphosphate is used to produce NAD(+), glyceraldehyde 3-phosphate, phosphoric acid.
Each of QH2, FADH2 is used to produce FAD, coenzyme Q10, succinic acid.
Coenzyme A is used to produce acetyl-CoA, succinyl-CoA.
acetyl-CoA is used to produce Coenzyme A, citric acid.
water is used to produce 2-oxoglutaric acid, L-glutamic acid, NADH, ammonia.
hydron is used to produce (S)-lactic acid, (S)-malic acid, NAD(+).
succinyl-CoA is used to produce Coenzyme A, succinic acid.
ATP is used to produce ADP, keto-D-fructose 1,6-bisphosphate, oxaloacetic acid, phosphate(3-), phosphoenolpyruvic acid.
sedoheptulose 7-phosphate is used to produce D-erythrose 4-phosphate, D-ribofuranose 5-phosphate, D-xylulose 5-phosphate, keto-D-fructose 6-phosphate.
succinic acid is used to produce FADH2, QH2, fumaric acid, succinyl-CoA.
NAD(+) is used to produce 2-oxoglutaric acid, Glyceric acid 1,3-biphosphate, NADH, ammonia, hydron, oxaloacetic acid, pyruvic acid.
keto-D-fructose 6-phosphate is used to produce ADP, D-glucopyranose 6-phosphate, glyceraldehyde 3-phosphate, keto-D-fructose 1,6-bisphosphate, sedoheptulose 7-phosphate.
L-glutamic acid is used to produce 2-oxoglutaric acid, NADH, ammonia.
dihydroxyacetone phosphate is used to produce keto-D-fructose 1,6-bisphosphate.
Each of FAD, coenzyme Q10 is used to produce FADH2, QH2, fumaric acid.
Each of D-xylulose 5-phosphate, D-erythrose 4-phosphate is used to produce glyceraldehyde 3-phosphate, sedoheptulose 7-phosphate.
ADP is used to produce ATP, pyruvic acid.
keto-D-fructose 1,6-bisphosphate is used to produce dihydroxyacetone phosphate, glyceraldehyde 3-phosphate.
NADH is used to produce (S)-lactic acid, (S)-malic acid, NAD(+), glyceraldehyde 3-phosphate, phosphoric acid.
6-O-phosphono-D-glucono-1,5-lactone is used to produce 6-phospho-D-gluconic acid, beta-D-glucose 6-phosphate, dihydrogen.
3-phosphoglyceric acid is used to produce 2-phospho-D-glyceric acid, Glyceric acid 1,3-biphosphate.
glyceraldehyde 3-phosphate is used to produce D-erythrose 4-phosphate, D-ribofuranose 5-phosphate, D-xylulose 5-phosphate, Glyceric acid 1,3-biphosphate, NADH, keto-D-fructose 1,6-bisphosphate, keto-D-fructose 6-phosphate.
D-ribulose 5-phosphate is used to produce D-ribofuranose 5-phosphate.
hydrogencarbonate is used to produce ADP, oxaloacetic acid, phosphate(3-).
beta-D-glucose 6-phosphate is used to produce 6-O-phosphono-D-glucono-1,5-lactone, D-glucopyranose 6-phosphate.
2-phospho-D-glyceric acid is used to produce 3-phosphoglyceric acid, phosphoenolpyruvic acid.
fumaric acid is used to produce (S)-malic acid, FAD, coenzyme Q10, succinic acid.
L-glutamine is used to produce L-glutamic acid, ammonia.
phosphoric acid is used to produce Glyceric acid 1,3-biphosphate, NADH.
oxaloacetic acid is used to produce (S)-malic acid, Coenzyme A, NAD(+), citric acid.
citric acid is used to produce isocitric acid.
(S)-malic acid is used to produce NADH, fumaric acid, hydron, oxaloacetic acid.
isocitric acid is used to produce 2-oxoglutaric acid.
2-oxoglutaric acid is used to produce succinyl-CoA.
pyruvic acid is used to produce (S)-lactic acid, ADP, NAD(+), acetyl-CoA, oxaloacetic acid, phosphate(3-), phosphoenolpyruvic acid.
D-glucopyranose is used to produce D-glucopyranose 6-phosphate.
D-glucopyranose 6-phosphate is used to produce beta-D-glucose 6-phosphate, keto-D-fructose 6-phosphate.
(S)-lactic acid is used to produce NADH, hydron, pyruvic acid.
phosphoenolpyruvic acid is used to produce 2-phospho-D-glyceric acid, ATP, pyruvic acid.
6-phospho-D-gluconic acid is used to produce D-ribulose 5-phosphate.
D-ribofuranose 5-phosphate is used to produce D-ribulose 5-phosphate, glyceraldehyde 3-phosphate, sedoheptulose 7-phosphate.
Each of ACO1, ACO2 controls production of isocitric acid.
ALDOA controls production of dihydroxyacetone phosphate, glyceraldehyde 3-phosphate, keto-D-fructose 1,6-bisphosphate.
ALDOB controls production of dihydroxyacetone phosphate, glyceraldehyde 3-phosphate; keto-D-fructose 1,6-bisphosphate [PMID 6765112, 12626877].
CS controls production of Coenzyme A, citric acid.
Each of DHTKD1, DLST controls production of succinyl-CoA.
Each of DLAT, PDHA1, PDHB controls production of acetyl-CoA.
DLD controls production of acetyl-CoA, succinyl-CoA.
ENO1 controls production of 2-phospho-D-glyceric acid, phosphoenolpyruvic acid.
FH controls production of (S)-malic acid, fumaric acid.
G6PD controls production of 6-O-phosphono-D-glucono-1,5-lactone [PMID 5666113, 10745013, 24066844]; beta-D-glucose 6-phosphate.
GAPDH controls production of Glyceric acid 1,3-biphosphate, NAD(+), NADH, glyceraldehyde 3-phosphate, phosphoric acid.
GLS2 controls production of L-glutamic acid; ammonia [PMID 17267261].
GLUD1 controls production of 2-oxoglutaric acid, NADH, ammonia.
GPI controls production of D-glucopyranose 6-phosphate, beta-D-glucose 6-phosphate, keto-D-fructose 6-phosphate.
HK2 controls production of D-glucopyranose 6-phosphate [PMID 2177945, 21177945].
Each of IDH1, IDH3A, IDH3B, IDH3G controls production of 2-oxoglutaric acid.
LDHA controls production of (S)-lactic acid, NAD(+), NADH, hydron, pyruvic acid.
MDH1 controls production of (S)-malic acid, NAD(+), NADH, hydron, oxaloacetic acid.
Each of PANK1, PGK1 controls production of Glyceric acid 1,3-biphosphate.
PC controls production of ADP, oxaloacetic acid, phosphate(3-).
PFKL controls production of ADP, keto-D-fructose 1,6-bisphosphate.
PGAM2 controls production of 2-phospho-D-glyceric acid, 3-phosphoglyceric acid.
PGD controls production of D-ribulose 5-phosphate.
PGLS controls production of 6-phospho-D-gluconic acid, dihydrogen.
PKLR controls production of ADP, ATP, phosphoenolpyruvic acid, pyruvic acid.
RPIA controls production of D-ribofuranose 5-phosphate, D-ribulose 5-phosphate.
Each of SDHA, SDHB, SDHC, SDHD controls production of FADH2, QH2, coenzyme Q10, fumaric acid, succinic acid; FAD [PMID 6945861].
Each of SUCLG1, SUCLG2 controls production of Coenzyme A, succinic acid, succinyl-CoA.
TALDO1 controls production of D-erythrose 4-phosphate, glyceraldehyde 3-phosphate, keto-D-fructose 6-phosphate, sedoheptulose 7-phosphate.
TKT controls production of D-ribofuranose 5-phosphate, D-xylulose 5-phosphate, glyceraldehyde 3-phosphate, sedoheptulose 7-phosphate.
Glyceric acid 1,3-biphosphate reacts with NADH.
QH2 reacts with FADH2, fumaric acid.
Coenzyme A reacts with 2-oxoglutaric acid, pyruvic acid, succinic acid.
acetyl-CoA reacts with oxaloacetic acid.
water reacts with L-glutamic acid, L-glutamine, NAD(+).
hydron reacts with NADH, oxaloacetic acid, pyruvic acid.
succinyl-CoA reacts with phosphate(3-).
ATP reacts with hydrogencarbonate, keto-D-fructose 6-phosphate, pyruvic acid.
Each of sedoheptulose 7-phosphate, dihydroxyacetone phosphate reacts with glyceraldehyde 3-phosphate.
succinic acid reacts with FAD, coenzyme Q10.
NAD(+) reacts with (S)-lactic acid, (S)-malic acid, L-glutamic acid, glyceraldehyde 3-phosphate, phosphoric acid.
keto-D-fructose 6-phosphate reacts with D-erythrose 4-phosphate.
FAD reacts with coenzyme Q10.
D-xylulose 5-phosphate reacts with D-ribofuranose 5-phosphate.
ADP reacts with phosphoenolpyruvic acid.
NADH reacts with oxaloacetic acid, pyruvic acid.
glyceraldehyde 3-phosphate reacts with phosphoric acid.
hydrogencarbonate reacts with pyruvic acid.
FADH2 reacts with fumaric acid.
MPC1 controls transport of the chemical pyruvic acid.
SLC16A1 controls transport of the chemical (S)-lactic acid.
SLC1A5 controls transport of the chemical L-glutamine [PMID 14530974].
Each of SLC2A2, SLC2A4 controls transport of the chemical D-glucopyranose [PMID 1701966, 2182619, 2656669, 3103217, 3170580, 3399500 and 23 more].
Found in complexes with one another: DLAT, DLD, PDHA1, PDHB [PMID 11752427, 11795479, 14681455, 16436377, 19081061, 19240034 and 2 more].
Found in complexes with one another: DHTKD1, DLD, DLST [PMID 29211711].
Found in complexes with one another: SDHA, SDHB, SDHC, SDHD [PMID 11803021, 14681455, 30030361].
Found in complexes with one another: IDH3A, IDH3B, IDH3G [PMID 14555658, 14681455, 28098230, 28139779].
Found in complexes with one another: SUCLG1, SUCLG2 [PMID 14681455, 15234968, 32627745].